iIS312_Epimastigote: Alanine and Aspartate Metabolism
Organism: Trypanosoma cruzi Dm28c
2 reactions and 2 genes.

1. Aspartate transaminase (ASPTAm), EC 2.6.1.1
   2-Oxoglutarate + L-Aspartate <-> L-Glutamate + Oxaloacetate  (mitochondria)
   Genes: TCDM_00869 or TCDM_03633

2. Aspartate transaminase (ASPTA), EC 2.6.1.1
   2-Oxoglutarate + L-Aspartate <-> L-Glutamate + Oxaloacetate  (cytosol)
   Genes: TCDM_00869 or TCDM_03633